smad6a (ZFIN:ZDB-GENE-011015-1)
GO-CAM causal activity model. Organism: Danio rerio.

Annotated activities:
- smad6a acts causally upstream of or within negative regulation of SMAD protein signal transduction [PMID 22247485]
- smad6a acts causally upstream of or within heart development [PMID 22247485]
- smad6a acts causally upstream of or within negative regulation of BMP signaling pathway [PMID 22247485]